Perfluorooctanesulfonic acid
KEGG compound C18142
Also called: Perfluorooctylsulfonic acid; PFOS

Properties
Formula: C8HF17O3S
Exact mass: 499.9375
Mol weight: 500.13

Cross-references
CAS: 1763-23-1
PubChem: 96024359
ChEBI: 39421
PDB-CCD: P8S[PDBj]
NIKKAJI: J56.090A
